Plastoquinol Biosynthesis (MetaCyc pathway class)

ModelSEED biochemistry holds 10 reactions in this class.

Broader classes: Quinol and Quinone Biosynthesis; Cofactor, Prosthetic Group, Electron Carrier, and Vitamin Biosynthesis

Pathways whose reactions all fall in this class (5):
- 4-hydroxyphenylpyruvate biosynthesis (1 reactions)
- nonaprenyl diphosphate biosynthesis I (1 reactions)
- plastoquinol-9 biosynthesis I (3 reactions)
- plastoquinol-9 biosynthesis II (6 reactions)
- superpathway of plastoquinol biosynthesis (5 reactions)